Reaction: ATP + Coenzyme A + 3alpha,7alpha,12alpha-Trihydroxy-5beta-cholestanoate <-> Diphosphate + AMP + 3alpha,7alpha,12alpha-Trihydroxy-5beta-cholestanoyl-CoA (SABIO-RK)
Pathways: Primary bile acid biosynthesis
KEGG Reaction: R04580
MetaNetX Reaction: MNXR148810

Rattus norvegicus: cholate---CoA ligase (EC 6.2.1.7), Slc27a5 (Q9ES38). Source: Subcellular localization of 3 alpha, 7 alpha-dihydroxy- and 3 alpha,7 alpha,12 alpha-trihydroxy-5 beta-cholestanoyl-coenzyme A ligase(s) in rat liver (PMID 3183523).
  - ATP + Coenzyme A + 3alpha,7alpha,12alpha-Trihydroxy-5beta-cholestanoate => AMP + Diphosphate + 3alpha,7alpha,12alpha-Trihydroxy-5beta-cholestanoyl-CoA; tissue liver; rate law Michaelis-Menten; pH 8, 37 °C; concentration(ATP) 0.0075 M, Vmax 3.444e-08 to 4.417e-08 mol s^-1 g^-1, concentration(Coenzyme A) 0.002 M, concentration(3alpha,7alpha,12alpha-Trihydroxy-5beta-cholestanoate) 0 to 6e-05 M, concentration(unknown compound) 0.133 mg/ml, Km(3alpha,7alpha,12alpha-Trihydroxy-5beta-cholestanoate) 3e-05 M